Organism: Homo sapiens

Regulation collected from pathway and interaction resources:
- CHEK1 (Serine/threonine-protein kinase Chk1) acts on [this gene product] [PhosphoSite; PMID 10644735, 16464493, 16497976, 16946300, 17016520, 17360941, 18088087, 18691976, 19369195, 19534553, 19658100, 19664994, 19901323, 20068231, 20090780, 20097925, 20541700, 20736484, 21253578, 21376226, 21394647, 21403953, 21437283, 21447384, 21552520, 21609022, 22115753, 22366891, 22461510, 22617229, 22964225, 23186163, 23438512, 23716303, 23836654, 23882028, 23911959, 24667141, 24927040, 25814448, 27251275, 27595981, 28784162, 34132782, 9822689]
- [this gene product] ([this gene product]) activates (majority of sources) or inhibits [this gene product] [ELM, HINT, HPRD, HPRD-phos, Kinexus, NetPath, PhosphoSite, SIGNOR, SPIKE, dbPTM, iPTMnet, phosphoELM; PMID 9024658, 16216497, 23596204, 24531473, 25122770, 28874665, 29793032, 9778343, 10934191, 11976726, 16497976, 17016520, 19664994, 9407116, 10644735, 19144319, 11071635, 9020138, 9195918, 2503711, 8939963, 11896602, 17081983, 18088087, 19369195, 9822689]
- SLA (Src-like-adapter) inhibits [this gene product] [NCI-PID, Wang; PMID 10779329, 11074000, 16537894, 1696179, 18193084, 18799748, 2415973, 7477410, 7730365, 9425276, 9742401]
- BCR (Breakpoint cluster region protein) acts on [this gene product] [BioGRID, HPRD, PhosphoPoint; PMID 10849448, 12592324, 12522270, 8955135, 9178913, 9407116]
- CSK (Tyrosine-protein kinase CSK) inhibits [this gene product] [HPRD, NCI-PID, PhosphoPoint, PhosphoSite, Wang, iPTMnet, phosphoELM; PMID 11976726, 10644735, 11489946, 14967142, 16537894]
- GNAI2 (Guanine nucleotide-binding protein G(i) subunit alpha-2) activates [this gene product] [NCI-PID, TCRcuration, Wang; PMID 11160627, 10753828, 11007482, 23109003, 9722546]
- GNAI1 (Guanine nucleotide-binding protein G(i) subunit alpha-1) activates [this gene product] [SIGNOR, TCRcuration; PMID 11007482, 10753828, 23109003, 9722546]
- GNAI3 (Guanine nucleotide-binding protein G(i) subunit alpha-3) acts on [this gene product] [TCRcuration; PMID 10753828, 11007482, 23109003, 9722546]
- S1PR1 (Sphingosine 1-phosphate receptor 1) activates [this gene product] [NCI-PID, Wang; PMID 11230698, 11709084, 11726541, 17349748]
- ABL1 (Tyrosine-protein kinase ABL1) acts on [this gene product] [DOMINO, HPRD, PhosphoPoint, SPIKE; PMID 10849448, 9407116]
- BTK (Tyrosine-protein kinase BTK) acts on [this gene product] [BioGRID, HINT, HPRD, PhosphoPoint, Wang; PMID 8058772, 32707033]
- PTK2B (Protein-tyrosine kinase 2-beta) activates [this gene product] [NCI-PID, TCRcuration, Wang; PMID 23109003, 9148935]
- ABL2 (Tyrosine-protein kinase ABL2) acts on [this gene product] [HPRD, PhosphoPoint; PMID 12748290]
- GNAS (Neuroendocrine secretory protein 55) activates [this gene product] [SIGNOR; PMID 11007482]
- GNAS (Protein ALEX) activates [this gene product] [SIGNOR; PMID 11007482]
- GNAS (Guanine nucleotide-binding protein G(s) subunit alpha isoforms short) activates [this gene product] [SIGNOR; PMID 11007482]
- GNAS (Guanine nucleotide-binding protein G(s) subunit alpha isoforms XLas) activates [this gene product] [SIGNOR; PMID 11007482]
- MYC (Myc proto-oncogene protein) inhibits [this gene product] [SPIKE; PMID 17093053]
- PTPN13 (Tyrosine-protein phosphatase non-receptor type 13) activates [this gene product] [NCI-PID, Wang; PMID 11983165]
- Signalling regulators without a cited paper, each acts on [this gene product]: AXL [PhosphoSite]; MATK [iPTMnet]
- Signalling regulators without a cited paper, each activates [this gene product]: CRIPTO, EFNB1, EPHB1, EPHB2, GNB1, GNG2, GPC1, PDGFB, PDGFD, PDGFRB [Wang]; PTPRC [KEGG, Wang]; PTPRR [Cui2007, Wang]
- Signalling regulators without a cited paper, each inhibits [this gene product]: GNAO1, GNAZ, RGS1 [Wang]
- PML (Protein PML) induces transcription of [this gene product] [TRRUST; PMID 21993313]
- RARA (Retinoic acid receptor alpha) induces transcription of [this gene product] [ExTRI, TRRUST, DoRothEA confidence D; PMID 21993313]
- SPI1 (Transcription factor PU.1) induces transcription of [this gene product] [ARACNe-GTEx, ExTRI, IntAct, PAZAR, TRRUST, DoRothEA confidence A; PMID 21993313]
- Small molecules without a cited paper, each acts on [this gene product]: 123631, 3062316, 5291, 5328940 [CancerDrugsDB]
- Phosphorylation at Tyr51 by [this gene product] [HPRD, KEA, PhosphoSite, SIGNOR; PMID 10934191]
- Phosphorylation at Tyr209 by [this gene product] [HPRD, KEA, PhosphoSite, phosphoELM; PMID 10644735]
- Phosphorylation at Tyr410 by [this gene product] [KEA; PMID 16497976]
- Phosphorylation at Tyr411 by [this gene product] [HPRD, KEA, PhosphoSite, SIGNOR, phosphoELM; PMID 11976726, 16497976, 17016520, 19664994, 9407116, 10644735, 10934191]; CSK [NCI-PID, PhosphoSite; PMID 11489946, 14967142, 16537894]; CHEK1 [PhosphoSite]; AXL [PhosphoSite]
- Phosphorylation at Tyr521 by [this gene product] [KEA; PMID 16497976]
- Phosphorylation at Tyr522 by [this gene product] [HPRD, KEA, PhosphoSite, SIGNOR, phosphoELM; PMID 10644735, 11976726, 10934191]; CSK [HPRD, KEA, PhosphoSite, phosphoELM; PMID 10644735, 11976726]
- Binding partners, no direction known: CHST15 [HPRD, NetPath, SPIKE; PMID 10749872]; HSP90AB1 [HINT, IntAct; PMID 32707033, 22939624]; MAP2K5 [Cui2007, Wang]; MAP4K5 [SPIKE; PMID 20936779]; PAK2 [DOMINO, HPRD, Lit-BM-17, SPIKE; PMID 16374509]; PDCD6IP [HINT, IntAct, Lit-BM-17; PMID 20670214, 22641034]; SPRR2A [Lit-BM-17, SPIKE; PMID 18155796]

Intercellular roles and location: intracellular, receptor
NetPath pathways: B cell receptor (BCR); Interleukin-3 (IL-3); Interleukin-5 (IL-5); Interleukin-6 (IL-6); Kit Receptor; Thymic stromal lymphopoietin (TSLP)
SignaLink pathways: Innate immune pathways; T-cell receptor

Target: HCK
Identifier: P08631
Protein name: Tyrosine-protein kinase HCK